Potassium voltage-gated channel subfamily E member 1 (gene KCNE1, UniProt P15382, HMDBP10838, locus 21q22.1-q22.2|21q22.12); also called Delayed rectifier potassium channel subunit IsK, IKs producing slow voltage-gated potassium channel subunit beta Mink, Minimal potassium channel

Organism: Homo sapiens
Location: Membrane; Single-pass type I membrane protein
General function: Involved in voltage-gated potassium channel activity
Specific function: Ancillary protein that assembles as a beta subunit with a voltage-gated potassium channel complex of pore-forming alpha subunits. Modulates the gating kinetics and enhances stability of the channel complex. Assembled with KCNQ1/KVLQT1 is proposed to form the slowly activating delayed rectifier cardiac potassium (IKs) channel. The outward current reaches its steady state only after 50 seconds. Assembled with KCNH2/HERG may modulate the rapidly activating component of the delayed rectifying potassium current in heart (IKr)
Domains: ISK_Channel (PF02060)

Pathways:
Acebutolol Action Pathway (SMP00296); Alprenolol Action Pathway (SMP00297); Amiodarone Action Pathway (SMP00665); Amlodipine Action Pathway (SMP00376); Arbutamine Action Pathway (SMP00664); Atenolol Action Pathway (SMP00298); Betaxolol Action Pathway (SMP00299); Bevantolol Action Pathway (SMP00668); Bisoprolol Action Pathway (SMP00300); Bopindolol Action Pathway (SMP00657); Bupranolol Action Pathway (SMP00670); Carteolol Action Pathway (SMP00658); Carvedilol Action Pathway (SMP00367); Diltiazem Action Pathway (SMP00359); Disopyramide Action Pathway (SMP00325); Dobutamine Action Pathway (SMP00662); Epinephrine Action Pathway (SMP00661); Esmolol Action Pathway (SMP00301); Felodipine Action Pathway (SMP00377); Flecainide Action Pathway (SMP00331); Fosphenytoin (Antiarrhythmic) Action Pathway (SMP00326); Ibutilide Action Pathway (SMP00332); Isoprenaline Action Pathway (SMP00663); Isradipine Action Pathway (SMP00378); Labetalol Action Pathway (SMP00368); Levobunolol Action Pathway (SMP00666); Lidocaine (Antiarrhythmic) Action Pathway (SMP00328); Metipranolol Action Pathway (SMP00667); Metoprolol Action Pathway (SMP00302); Mexiletine Action Pathway (SMP00329); Muscle/Heart Contraction (SMP00588); Nadolol Action Pathway (SMP00303); Nebivolol Action Pathway (SMP00366); Nifedipine Action Pathway (SMP00379); Nimodipine Action Pathway (SMP00380); Nisoldipine Action Pathway (SMP00381); Nitrendipine Action Pathway (SMP00382); Oxprenolol Action Pathway (SMP00304); Penbutolol Action Pathway (SMP00305); Phenytoin (Antiarrhythmic) Action Pathway (SMP00327); Pindolol Action Pathway (SMP00306); Practolol Action Pathway (SMP00669); Procainamide (Antiarrhythmic) Action Pathway (SMP00324); Propranolol Action Pathway (SMP00307); Quinidine Action Pathway (SMP00323); Sotalol Action Pathway (SMP00660); Timolol Action Pathway (SMP00659); Tocainide Action Pathway (SMP00330); Verapamil Action Pathway (SMP00375)

Associated metabolites:
Potassium; Indapamide (PMID 11804849)

Gene Ontology:
Component: cell part; membrane
Function: substrate-specific transmembrane transporter activity; transporter activity; transmembrane transporter activity; voltage-gated potassium channel activity; ion transmembrane transporter activity; potassium channel activity; ion channel activity; cation channel activity
Process: potassium ion transport; establishment of localization; transport; ion transport; cation transport; monovalent inorganic cation transport

References:
PMID 15489334, PMID 9230439, PMID 10973849, PMID 15051636, PMID 9312006, PMID 11874988, PMID 2730656, PMID 7828904, PMID 18611041, PMID 8899564, PMID 9328483, PMID 9354783, PMID 9354802, PMID 9445165, PMID 10400998, PMID 11692163, PMID 16823764